Essential kinase ATR: ensuring faithful duplication of a challenging genome
The essential kinase ATR: ensuring faithful duplication of a challenging genome. Joshua C. Saldivar, et al. Nat Rev Mol Cell Biol. ;18(10):622-636. PMC5796526, F4

(a) (Left) DBF4-dependent kinase (DDK) and cyclin-dependent kinase (CDK) activities promote origin firing. DDK phosphorylates the minichromosome maintenance 2-7 complex helicase (MCM), and CDK phosphorylates Treslin. These phosphorylations promote recruitment of cell division cycle 45 (CDC45) and other pre-initiation complex (pre-IC) factors to activate the helicase.(Right) ATR may suppress origin firing through at least two distinct pathways. The first is through phosphorylation and stabilization of myeloid/lymphoid or mixed-lineage leukemia (MLL). This promotes MLL association with chromatin where it methylates histone H3 Lys4 (H3K4me). This chromatin modification blocks CDC45 loading onto nearby origins. The second pathway is through ATR-dependent activation of checkpoint kinase 1 (CHK1), which negatively regulates CDK-dependent phosphorylations at origins, thereby blocking the loading of CDC45 and other pre-IC factors. CHK1 also directly phosphorylates Treslin, which limits CDC45 binding to origins. (b and c) ATR allows local dormant origins to fire in response to replication stress. (b) When a replication fork is stalled, nearby dormant origins fire to help complete DNA synthesis in its vicinity. At the same time, cells also block origin firing in later replicating regions. This prevents the accumulation of additional replication stress and the potential depletion of replication factors or nucleotides. (c) It is unclear how ATR allows dormant origins to fire locally. One proposed mechanism involves inhibition of CHK1 activity in the vicinity of the stalled polymerase. ATR activated at the stalled fork can phosphorylates MCM2 locally, primarily at nearby unfired origins. MCM2 phosphorylation creates a docking site for polo-like kinase 1 (PLK1), which suppresses activation of CHK1 and allows recruitment of CDC45 to nearby origins.ORC, origin recognition complex

Text mining of the figure suggests these Homo sapiens genes: CDK11B, CDK5, CDK6, CHEK1, CDK4, CDKL1, CDKL2, CDK7, CDK13, MCM9, ATR, CDK1, KMT2A, CDK15, CDKL5, CDK11A, CDK10, MCM6, MCM7, MCM8, MCMDC2, CDK20, CDKL4, CDK16, CDKL3, MCM2, CDK3, CDK14, CDK9, MCM3, MCM4, CDK8, PLK1, CDK19, CDK2, CDK12, MCM5, TICRR, CDK17, CDK18
